Left side:
- 1,17beta-dihydroxyandrostan-3-one [1,17β-dihydroxyandrostan-3-one]: CHEBI:157753; formula C19H30O3, charge 0; SMILES C[C@]12CC[C@H]3[C@@H](CC[C@H]4CC(=O)CC(O)[C@@]43C)[C@@H]1CC[C@@H]2O
- A [hydrogen acceptor]: CHEBI:13193; formula R, charge 0; SMILES *
Right side:
- 17beta-hydroxyandrostan-1,3-dione [17β-hydroxyandrostan-1,3-dione]: CHEBI:157749; formula C19H28O3, charge 0; SMILES C[C@]12CC[C@H]3[C@@H](CC[C@H]4CC(=O)CC(=O)[C@@]43C)[C@@H]1CC[C@@H]2O
- AH2 [hydrogen donor]: CHEBI:17499; formula H2R, charge 0; SMILES [H]*[H]
Reaction SMILES (left to right): [H][C@@]12CC[C@]3([H])[C@]([H])(CC[C@]4(C)[C@@H](O)CC[C@@]34[H])[C@@]1(C)C(O)CC(=O)C2.*>>[H][C@@]12CC[C@]3([H])[C@]([H])(CC[C@]4(C)[C@@H](O)CC[C@@]34[H])[C@@]1(C)C(=O)CC(=O)C2.[H]*[H]
Status: approved, chemically balanced.

Literature: PMID:26872041

These participants make up RHEA:65872: 1,17beta-dihydroxyandrostan-3-one + A = 17beta-hydroxyandrostan-1,3-dione + AH2
Cross-references: MetaCyc RXN-21487
Comment: RHEA:65872 part of RHEA:65860
Specific form of: a 1-hydroxy-3-oxo steroid + A = a steroid 1,3-dione + AH2 (RHEA:65856)
